nociceptin (1-13) amide
Rattus norvegicus, Comparative Toxicogenomics Database, MeSH C439964

Interactions in context:
- nociceptin (1-13) amide inhibits the reaction [Capsaicin results in increased secretion of CALCA protein] (PMID 17640294)
- nociceptin (1-13) amide inhibits the reaction [Potassium Chloride results in increased secretion of CALCA protein] (PMID 17640294)
- nociceptin (1-13) amide inhibits the reaction [Veratridine results in increased secretion of CALCA protein] (PMID 17640294)
- OPRL1 protein promotes the reaction [nociceptin (1-13) amide inhibits the reaction [Capsaicin results in increased secretion of CALCA protein]] (PMID 17640294)
- nociceptin (1-13) amide inhibits the reaction [PNOC protein inhibits the reaction [[Estradiol co-treated with Progesterone] results in increased expression of LHB protein]] (PMID 17640482)
- nociceptin (1-13) amide affects the reaction [PNOC protein binds to and results in increased activity of OPRL1 protein] (PMID 12007927)
